Bordbar2011_TissueSpecific-Adipocyte_MetabolicNetwork (BioModels MODEL1111070000): genome-scale metabolic model of Homo sapiens
Publication: PMID 22041191
This model is from the article:
A multi-tissue type genome-scale metabolic network for analysis of whole-body systems physiology.
Bordbar A, Feist AM, Usaite-Black R, Woodcock J, Palsson BO, Famili I. BMC Syst Biol. 2011 Oct 31;5(1):180. 22041191 ,
Genome-scale metabolic reconstructions provide a biologically meaningful mechanis tic basis for the genotype-phenotype relationship. The global human metabolic net work, termed Recon 1, has recently been reconstructed allowing the systems analys is of human metabolic physiology and pathology. Utilizing high-throughput data, R econ 1 has recently been tailored to different cells and tissues, including the l iver, kidney, brain, and alveolar macrophage. These models have shown utility in the study of systems medicine. However, no integrated analysis between human tiss ues has been done. RESULTS:
To describe tissue-specific functions, Recon 1 was tailored to describe metabolis m in three human cells: adipocytes, hepatocytes, and myocytes. These cell-specifi c networks were manually curated and validated based on known cellular metabolic functions. To study intercellular interactions, a novel multi-tissue type modelin g approach was developed to integrate the metabolic functions for the three cell types, and subsequently used to simulate known integrated metabolic cycles. In ad dition, the multi-tissue model was used to study diabetes: a pathology with syste mic properties. High-throughput data was integrated with the network to determine differential metabolic activity between obese and type II obese gastric bypass p atients in a whole-body context. CONCLUSION:
The multi-tissue type modeling approach presented provides a platform to study in tegrated metabolic states. As more cell and tissue-specific models are released, it is critical to develop a framework in which to study their interdependencies.

The model has 649 reactions, 615 metabolites and 830 genes. Metabolites by compartment: cytoplasm 294, mitochondrion 150, blood 61, extrasystem 61, endoplasmic_reticulum 32, peroxisome 17.

Subsystems (reactions, genes):
- Carnitine Shuttle: 72, 10
- Transport, Extracellular: 60, 76
- Nucleotide Metabolism: 55, 148
- Exchange and demand reactions: 35, 0
- Transport, Mitochondrial: 33, 16
- Fatty acid oxidation: 32, 30
- Reactions with no subsystem: 30, 3
- Fatty acid activation: 22, 12
- Cholesterol Metabolism: 20, 23
- Valine, Leucine, and Isoleucine Degradation: 19, 19
- Fatty Acid Synthesis: 19, 15
- Citrate Cycle (TCA): 16, 41
- Cholesterol Biosynthesis: 15, 14
- Phospholipid Metabolism: 14, 39
- Glycolysis/Gluconeogenesis: 12, 49
- Glycine, Serine, and Threonine Metabolism: 11, 19
- Pyruvate Metabolism: 11, 16
- Other: 11, 21
- Tyrosine metabolism: 11, 18
- Pentose Phosphate Pathway: 11, 12
- Transport, Peroxisomal: 10, 0
- Transport, Endoplasmic Reticular: 9, 4
- Fatty Acid Desaturation: 9, 3
- Folate Metabolism: 8, 5
- Cysteine Metabolism: 7, 8
- Oxidative Phosphorylation: 6, 125
- Arginine and Proline Metabolism: 6, 9
- Fatty acid elongation: 6, 2
- Valine, Leucine, and Isoleucine Metabolism: 5, 5
- Fatty Acid Biosynthesis: 5, 10
- Sphingolipid Metabolism: 4, 12
- Amino Acid Metabolism: 4, 6
- Glycerophospholipid Metabolism: 4, 6
- Triglycerol Degradation: 4, 5
- Glycine and Serine Metabolism: 4, 0
- Glycogen Metabolism: 4, 12
- Alanine and Aspartate Metabolism: 3, 6
- Glutamate Metabolism: 3, 4
- CoA Biosynthesis: 3, 8
- Tryptophan metabolism: 2, 4
- Urea Cycle: 2, 6
- Asparagine Metabolism: 2, 1
- Central Metabolism: 2, 4
- Fructose and Mannose Metabolism: 2, 7
- Vitamins & Cofactor Biosynthesis: 2, 2
- Proline Metabolism: 2, 2
- Proline Biosynthesis: 2, 0
- Purine and Pyrimidine Biosynthesis: 2, 8
- Inositol Phosphate Metabolism: 2, 3
- Glycolysis/Gluconeogeneis: 1, 0
- Pyrimidine Biosynthesis: 1, 2
- Histidine Metabolism: 1, 5
- Fatty Acid Metabolism: 1, 10
- Histidine Degradation: 1, 2
- Serine metabolism: 1, 2
- Glutamine Metabolism: 1, 3
- Glutathione Metabolism: 1, 11
- Tetrahydrobiopterin: 1, 2
- Methionine Metabolism: 1, 1
- Phenylalanine, Tyrosine, and Tryptophan Biosynthesis: 1, 1
- ROS Detoxification: 1, 0
- NAD Metabolism: 1, 2
- Triacylglycerol Synthesis: 1, 3
- Nucleotides: 1, 1
- Pyrimidine Metabolism: 1, 2

Biomass reaction Biomass Demand, Human Adipocyte (biosynthetic GAM): 0.02142 L-Alanine + 0.01019 L-Arginine + 0.01146 L-Asparagine + 0.01146 L-Aspartate + 1.06415 ATP + 0.2784 Cholesterol + 9e-06 cardiolipin, adipocyte + 2.3e-05 CTP + 0.004265 L-Cysteine + 0.000244 dATP + 0.000163 dCTP + 0.000163 dGTP + 0.000244 dTTP + 3.2e-05 Average fatty acid, human adipocyte + 0.01407 L-Glutamine + 0.01407 L-Glutamate + 0.03261 Glycine + 0.000537 Glycogen C6H10O5 + 2.6e-05 GTP + 0.8183 H2O + 0.004687 L-Histidine + 0.01047 L-Isoleucine + 0.02076 L-Leucine + 0.01359 L-Lysine + 0.003172 L-Methionine + 0.000119 Phosphatidylcholine, human adipoctye + 5.9e-05 phosphatidylethanolamine, human adipoctye + 0.009515 L-Phenylalanine + 2e-06 phosphatidyl-1D-myo-inositol, human adipocyte + 0.01628 L-Proline + 2e-06 Phosphatidylserine, human adipocyte + 0.01353 L-Serine + 1.2e-05 Sphingomyeline, adipocyte + 0.01167 L-Threonine + 0.000815 triglyceride, human adipoctye + 0.001349 L-Tryptophan + 0.006359 L-Tyrosine + 1.4e-05 UTP + 0.01492 L-Valine => 1.06413 ADP + 1.06413 H+ + 1.06413 Phosphate + 0.000891 Diphosphate